Relations of Homo sapiens ANKRD65 in Comparative Toxicogenomics Database, through Pathway Commons
Pathway Commons computed the links between genes from records about chemicals. Many just mean that two genes share a chemical or a treatment in the cited papers.

ANKRD65 has its expression controlled by TGFB1 [PMID 30165855].
ANKRD65 is affected by 17beta-estradiol [PMID 30165855]; Aflatoxin B2 alpha [PMID 30157460]; BKM120 [PMID 36139627]; aflatoxin B1 [PMID 21641981, 30157460]; benzo[a]pyrene [PMID 21632981, 27901495, 30157460, 32234424]; bisphenol A [PMID 30903817]; cyclosporin A [PMID 25562108]; leflunomide [PMID 28988120]; rifampicin [PMID 24552687]; sotorasib [PMID 36139627]; trametinib [PMID 36139627]; tris(2-butoxyethyl) phosphate [PMID 29024780]; urethane [PMID 28818685]; valproic acid [PMID 29154799].